Pathway figure: Signaling pathways in osteoclast (OC) differentiation, survival and death
Paper: Positive and negative regulators of osteoclast apoptosis. Niroshani Surangika Soysa, et al. Bone Rep. 2019 Dec;11:100225. PMC6838739, Fig. 1
Automatic matches of the figure's words to Homo sapiens gene names (unchecked): TRAF6, TRADD, JUN, FADD, PTH, MTOR

Caption: Signaling pathways in osteoclast (OC) differentiation, survival and death. Binding of RANKL to RANK results in the recruitment of adaptor molecules such as the TNFR-associated factors (TRAFs) and activation of several downstream signaling pathways. The RANKL-RANK complex can activate all three MAPK pathways and the NF-κB pathway, by interacting with TRAF6 and TGF-α activated kinase (TAK)-1. Activation of the JNK pathway mobilizes a number of osteoclastogenic transcription factors such as c-Fos, Fos-related antigens (Fra-1and 2) and the nuclear factor-activated T-cells (NFAT) c1. Both the NF-κB and the JNK signaling pathways are essential for OC differentiation. Binding of TNF-α to TNFR has a strong synergistic effect with RANK in NF-κB and JNK pathways through RIP-IKK activation. The RANKL-RANK-mediated interaction of TRAF6 with c-Src stimulates the PI3K-Akt pathway necessary for cell survival. M-CSF binding to its cognate receptor, c-Fms, and its association with c-Src and PI3K acts synergistically on the PI3K-Akt pathway necessary for OC survival. Binding of Ras to c-Fms activates the Ras and Raf/MEK/ERK pathways as well. PAK1 is activated by M-CSF in a Ras-dependent mechanism that promotes OC survival. PAK1 promotes OC survival by modulating expression of the IAP family member, Survivin.
